Signaling by EGFR in Cancer (SBML model, repository LucaSforza/sbml2sim) (part 1 of 2)

Organism: Homo sapiens
Annotated as: Reactome R-HSA-1643713

The pathway "Signaling by EGFR in Cancer" shows signaling by constitutively active EGFR cancer variants in the context of "Signaling by EGFR", allowing users to compare cancer events with the wild-type EGFR events. Red lines emphasize cancer related events and physical entities, while wild-type entities and events are shaded. Please refer to "Signaling by Ligand-Responsive EGFR Variants in Cancer", "Signaling by EGFRvIII in Cancer" and "Signaling by Overexpressed Wild-Type EGFR in Cancer" for detailed pathway summations.

Compartments: plasma membrane GO:0005886; cytosol GO:0005829; extracellular region GO:0005576

Species
- Resistant ligand-responsive EGFR mutants [plasma membrane] [plasma membrane]: symbol species_1220585; Reactome R-HSA-1220585; UniProt P00533 EGFR; UniProt Q16543 CDC37; UniProt P07900 HSP90AA1; UniProt P01133 EGF. Derived from a Reactome DefinedSet. This is a list of alternative entities, any of which can perform the given function
- GRB2:GAB1 [cytosol] [cytosol]: symbol species_179849; Reactome R-HSA-179849; UniProt Q13480 GAB1; UniProt P62993 GRB2; Reactome R-MMU-179849; Reactome R-RNO-179849; Reactome R-CFA-179849; Reactome R-BTA-179849; Reactome R-SSC-179849. Derived from a Reactome Complex. Here is Reactomes nested structure for this complex: (Q13480, P62993). Reactome uses a nested structure for complexes, which cannot be fully represented in SBML Level 3 Version 1 core
- p-5Y-EGFRvIII:PLCG1 [plasma membrane] [plasma membrane]: symbol species_5637698; Reactome R-HSA-5637698; UniProt P00533 EGFR; UniProt P19174 PLCG1; UniProt Q16543 CDC37; UniProt P07900 HSP90AA1. Derived from a Reactome Complex. Here is Reactomes nested structure for this complex: (2xP00533, P19174, 4xQ16543, 4xP07900). Reactome uses a nested structure for complexes, which cannot be fully represented in SBML Level 3 Version 1 core
- p-5Y-EGFRvIII mutant dimer [plasma membrane] [plasma membrane]: symbol species_1248654; Reactome R-HSA-1248654; UniProt P00533 EGFR; UniProt Q16543 CDC37; UniProt P07900 HSP90AA1. Derived from a Reactome Complex. Here is Reactomes nested structure for this complex: (2xP00533, 4xQ16543, 4xP07900). Reactome uses a nested structure for complexes, which cannot be fully represented in SBML Level 3 Version 1 core
- Ligand-responsive p-6Y-EGFR mutant dimers [plasma membrane] [plasma membrane]: symbol species_1181062; Reactome R-HSA-1181062; UniProt P00533 EGFR; UniProt Q16543 CDC37; UniProt P07900 HSP90AA1; UniProt P01133 EGF. Derived from a Reactome DefinedSet. This is a list of alternative entities, any of which can perform the given function
- Ligand-responsive p-6Y-EGFR mutants:PLCG1 [plasma membrane] [plasma membrane]: symbol species_1247845; Reactome R-HSA-1247845; UniProt P00533 EGFR; UniProt P19174 PLCG1; UniProt Q16543 CDC37; UniProt P07900 HSP90AA1; UniProt P01133 EGF. Derived from a Reactome Complex. Here is Reactomes nested structure for this complex: (100xP00533, P19174, 16xQ16543, 16xP07900, 4xP01133). Reactome uses a nested structure for complexes, which cannot be fully represented in SBML Level 3 Version 1 core
- EGF:Ligand-responsive EGFR mutants dimer [plasma membrane] [plasma membrane]: symbol species_1500847; Reactome R-HSA-1500847; UniProt P00533 EGFR; UniProt Q16543 CDC37; UniProt P07900 HSP90AA1; UniProt P01133 EGF. Derived from a Reactome Complex. Here is Reactomes nested structure for this complex: (50xP00533, 8xQ16543, 8xP07900, 4xP01133). Reactome uses a nested structure for complexes, which cannot be fully represented in SBML Level 3 Version 1 core
- Ligand-responsive EGFR mutants dimer [plasma membrane] [plasma membrane]: symbol species_1500849; Reactome R-HSA-1500849; UniProt P00533 EGFR; UniProt Q16543 CDC37; UniProt P07900 HSP90AA1. Derived from a Reactome Complex. Here is Reactomes nested structure for this complex: (50xP00533, 8xQ16543, 8xP07900). Reactome uses a nested structure for complexes, which cannot be fully represented in SBML Level 3 Version 1 core
- p21 RAS:GTP [plasma membrane] [plasma membrane]: symbol species_109783; Reactome R-HSA-109783; UniProt P01111 NRAS; UniProt P01116 KRAS; UniProt P01112 HRAS; CHEBI:37565; Reactome R-MMU-109783; Reactome R-RNO-109783; Reactome R-CFA-109783. Derived from a Reactome Complex. Here is Reactomes nested structure for this complex: (P01111, P01116, P01112, P01116, 37565). Reactome uses a nested structure for complexes, which cannot be fully represented in SBML Level 3 Version 1 core
- Benzoquinoid ansamycins [cytosol] [cytosol]: symbol species_1217511; Reactome R-ALL-1217511. Derived from a Reactome DefinedSet. This is a list of alternative entities, any of which can perform the given function
- Ligand-responsive p-6Y-EGFR mutants:p-Y472,771,783,1254-PLCG1 [plasma membrane] [plasma membrane]: symbol species_1247846; Reactome R-HSA-1247846; UniProt P00533 EGFR; UniProt P19174 PLCG1; UniProt Q16543 CDC37; UniProt P07900 HSP90AA1; UniProt P01133 EGF. Derived from a Reactome Complex. Here is Reactomes nested structure for this complex: (100xP00533, P19174, 16xQ16543, 16xP07900, 4xP01133). Reactome uses a nested structure for complexes, which cannot be fully represented in SBML Level 3 Version 1 core
- EGF-like ligands:EGFR dimer [plasma membrane] [plasma membrane]: symbol species_9624420; Reactome R-HSA-9624420; UniProt O14944 EREG; UniProt P00533 EGFR; UniProt Q99075 HBEGF; UniProt P35070 BTC; UniProt Q6UW88 EPGN; UniProt P15514 AREG; UniProt P01135 TGFA. Derived from a Reactome Complex. Here is Reactomes nested structure for this complex: (2xO14944, 2xP00533, 2xQ99075, 2xP35070, 2xQ6UW88, 2xP15514, 2xP01135, 2xP01133). Reactome uses a nested structure for complexes, which cannot be fully represented in SBML Level 3 Version 1 core
- PI(4,5)P2 [plasma membrane] [plasma membrane]: symbol species_179856; CHEBI:58456; Reactome R-ALL-179856. Derived from a Reactome SimpleEntity. This is a small compound
- EGF [extracellular region] [extracellular region]: symbol species_179863; UniProt P01133 EGF; Reactome R-HSA-179863; Reactome R-MMU-179863; Reactome R-RNO-179863; Reactome R-CFA-179863; Reactome R-SSC-179863; Reactome R-XTR-179863; Reactome R-GGA-179863. Derived from a Reactome EntityWithAccessionedSequence. This is a protein
- Covalent EGFR tyrosine kinase inhibitors [cytosol] [cytosol]: symbol species_1216522; Reactome R-ALL-1216522. Derived from a Reactome DefinedSet. This is a list of alternative entities, any of which can perform the given function
- Ligand-responsive p-6Y-EGFR mutants:SHC1 [plasma membrane] [plasma membrane]: symbol species_1225858; Reactome R-HSA-1225858; UniProt P00533 EGFR; UniProt Q16543 CDC37; UniProt P07900 HSP90AA1; UniProt P01133 EGF; UniProt P29353 SHC1. Derived from a Reactome Complex. Here is Reactomes nested structure for this complex: (100xP00533, 16xQ16543, 16xP07900, 4xP01133, P29353). Reactome uses a nested structure for complexes, which cannot be fully represented in SBML Level 3 Version 1 core
- p-4Y-PLCG1 [plasma membrane] [plasma membrane]: symbol species_167679; UniProt P19174 PLCG1; Reactome R-HSA-167679; Reactome R-MMU-167679; Reactome R-RNO-167679; Reactome R-CFA-167679; Reactome R-BTA-167679; Reactome R-SSC-167679; Reactome R-DRE-167679. Derived from a Reactome EntityWithAccessionedSequence. This is a protein
- ADP [cytosol] [cytosol]: symbol species_29370; CHEBI:456216; Reactome R-ALL-29370. Derived from a Reactome SimpleEntity. This is a small compound
- Ligand-responsive p-6Y-EGFR mutants:p-Y349,350-SHC1 [plasma membrane] [plasma membrane]: symbol species_1225854; Reactome R-HSA-1225854; UniProt P00533 EGFR; UniProt Q16543 CDC37; UniProt P07900 HSP90AA1; UniProt P01133 EGF; UniProt P29353 SHC1. Derived from a Reactome Complex. Here is Reactomes nested structure for this complex: (100xP00533, 16xQ16543, 16xP07900, 4xP01133, P29353). Reactome uses a nested structure for complexes, which cannot be fully represented in SBML Level 3 Version 1 core
- Sensitive ligand-responsive EGFR mutants:Non-covalent EGFR TKIs [plasma membrane] [plasma membrane]: symbol species_1220587; Reactome R-HSA-1220587; UniProt P00533 EGFR; UniProt Q16543 CDC37; UniProt P07900 HSP90AA1; UniProt P01133 EGF. Derived from a Reactome Complex. Here is Reactomes nested structure for this complex: (2x5692, 76xP00533, 2x4920, 2x4941, 2x5717, 8xQ16543, 8xP07900, 2xP01133). Reactome uses a nested structure for complexes, which cannot be fully represented in SBML Level 3 Version 1 core
- PLCG1 [plasma membrane] [plasma membrane]: symbol species_167682; UniProt P19174 PLCG1; Reactome R-HSA-167682; Reactome R-MMU-167682; Reactome R-RNO-167682; Reactome R-CFA-167682; Reactome R-BTA-167682; Reactome R-SSC-167682; Reactome R-DRE-167682. Derived from a Reactome EntityWithAccessionedSequence. This is a protein
- EGF:Ligand-responsive EGFR mutants:HSP90:CDC37 [plasma membrane] [plasma membrane]: symbol species_1220578; Reactome R-HSA-1220578; UniProt P00533 EGFR; UniProt Q16543 CDC37; UniProt P07900 HSP90AA1; UniProt P01133 EGF. Derived from a Reactome DefinedSet. This is a list of alternative entities, any of which can perform the given function
- Ligand-responsive EGFR mutants:HSP90:CDC37 [plasma membrane] [plasma membrane]: symbol species_1218825; Reactome R-HSA-1218825; UniProt P00533 EGFR; UniProt Q16543 CDC37; UniProt P07900 HSP90AA1. Derived from a Reactome DefinedSet. This is a list of alternative entities, any of which can perform the given function
- GDP [cytosol] [cytosol]: symbol species_29420; CHEBI:58189; Reactome R-ALL-29420. Derived from a Reactome SimpleEntity. This is a small compound
- Ligand-responsive p-6Y-EGFR mutants:p-Y371-CBL [plasma membrane] [plasma membrane]: symbol species_1225857; Reactome R-HSA-1225857; UniProt P22681 CBL; UniProt P00533 EGFR; UniProt Q16543 CDC37; UniProt P07900 HSP90AA1; UniProt P01133 EGF. Derived from a Reactome Complex. Here is Reactomes nested structure for this complex: (2xP22681, 100xP00533, 16xQ16543, 16xP07900, 4xP01133). Reactome uses a nested structure for complexes, which cannot be fully represented in SBML Level 3 Version 1 core
- p-5Y-EGFRvIII:SHC1 [plasma membrane] [plasma membrane]: symbol species_5637701; Reactome R-HSA-5637701; UniProt P00533 EGFR; UniProt Q16543 CDC37; UniProt P07900 HSP90AA1; UniProt P29353 SHC1. Derived from a Reactome Complex. Here is Reactomes nested structure for this complex: (2xP00533, 4xQ16543, 4xP07900, P29353). Reactome uses a nested structure for complexes, which cannot be fully represented in SBML Level 3 Version 1 core
- p-5Y-EGFRvIII:GRB2:GAB1:PI3K [plasma membrane] [plasma membrane]: symbol species_5637693; Reactome R-HSA-5637693; UniProt P42336 PIK3CA; UniProt P00533 EGFR; UniProt Q16543 CDC37; UniProt P07900 HSP90AA1; UniProt Q13480 GAB1; UniProt P62993 GRB2; UniProt P27986 PIK3R1. Derived from a Reactome Complex. Here is Reactomes nested structure for this complex: (P42336, 2xP00533, 4xQ16543, 4xP07900, Q13480, P62993, P27986). Reactome uses a nested structure for complexes, which cannot be fully represented in SBML Level 3 Version 1 core
- p-5Y-EGFRvIII:GRB2:SOS1 [plasma membrane] [plasma membrane]: symbol species_5637697; Reactome R-HSA-5637697; UniProt P00533 EGFR; UniProt Q07889 SOS1; UniProt Q16543 CDC37; UniProt P07900 HSP90AA1; UniProt P62993 GRB2. Derived from a Reactome Complex. Here is Reactomes nested structure for this complex: (2xP00533, Q07889, 4xQ16543, 4xP07900, P62993). Reactome uses a nested structure for complexes, which cannot be fully represented in SBML Level 3 Version 1 core
- Ub [cytosol] [cytosol]: symbol species_113595; Reactome R-HSA-113595; UniProt P0CG48 UBC; UniProt P0CG47 UBB; UniProt P62979 RPS27A; UniProt P62987 UBA52; Reactome R-MMU-113595; Reactome R-RNO-113595; Reactome R-CFA-113595. Derived from a Reactome DefinedSet. This is a list of alternative entities, any of which can perform the given function
- HSP90:Benzoquinoid ansamycins [cytosol] [cytosol]: symbol species_1218829; Reactome R-HSA-1218829; UniProt P07900 HSP90AA1. Derived from a Reactome Complex. Here is Reactomes nested structure for this complex: (2x7751, 2x5984, 2x9829, 2xP07900, 2x9827, 2x9828). Reactome uses a nested structure for complexes, which cannot be fully represented in SBML Level 3 Version 1 core
- p-5Y-EGFRvIII:p-Y349,Y350-SHC1 [plasma membrane] [plasma membrane]: symbol species_5637703; Reactome R-HSA-5637703; UniProt P00533 EGFR; UniProt Q16543 CDC37; UniProt P07900 HSP90AA1; UniProt P29353 SHC1. Derived from a Reactome Complex. Here is Reactomes nested structure for this complex: (2xP00533, 4xQ16543, 4xP07900, P29353). Reactome uses a nested structure for complexes, which cannot be fully represented in SBML Level 3 Version 1 core
- Resistant ligand-responsive EGFR mutants:Covalent EGFR TKIs [plasma membrane] [plasma membrane]: symbol species_1220579; Reactome R-HSA-1220579; UniProt P00533 EGFR; UniProt Q16543 CDC37; UniProt P07900 HSP90AA1; UniProt P01133 EGF. Derived from a Reactome Complex. Here is Reactomes nested structure for this complex: (24xP00533, 2x7644, 2x5667, 2x5675, 8xQ16543, 8xP07900, 2xP01133, 2x5686, 2x9176). Reactome uses a nested structure for complexes, which cannot be fully represented in SBML Level 3 Version 1 core
- PIK3CA:PIK3R1 [cytosol] [cytosol]: symbol species_1806218; Reactome R-HSA-1806218; UniProt P42336 PIK3CA; UniProt P27986 PIK3R1; Reactome R-MMU-1806218; Reactome R-RNO-1806218; Reactome R-CFA-1806218; Reactome R-BTA-1806218; Reactome R-SSC-1806218. Derived from a Reactome Complex. Here is Reactomes nested structure for this complex: (P42336, P27986). Reactome uses a nested structure for complexes, which cannot be fully represented in SBML Level 3 Version 1 core
- Ligand-responsive p-6Y-EGFR mutants:GRB2:GAB1 [plasma membrane] [plasma membrane]: symbol species_1226015; Reactome R-HSA-1226015; UniProt P00533 EGFR; UniProt Q16543 CDC37; UniProt P07900 HSP90AA1; UniProt Q13480 GAB1; UniProt P62993 GRB2; UniProt P01133 EGF. Derived from a Reactome Complex. Here is Reactomes nested structure for this complex: (100xP00533, 16xQ16543, 16xP07900, Q13480, P62993, 4xP01133). Reactome uses a nested structure for complexes, which cannot be fully represented in SBML Level 3 Version 1 core
- Ligand-responsive p-6Y-EGFR mutants:GRB2:SOS1 [plasma membrane] [plasma membrane]: symbol species_1225859; Reactome R-HSA-1225859; UniProt P00533 EGFR; UniProt Q07889 SOS1; UniProt Q16543 CDC37; UniProt P07900 HSP90AA1; UniProt P01133 EGF; UniProt P62993 GRB2. Derived from a Reactome Complex. Here is Reactomes nested structure for this complex: (100xP00533, Q07889, 16xQ16543, 16xP07900, 4xP01133, P62993). Reactome uses a nested structure for complexes, which cannot be fully represented in SBML Level 3 Version 1 core
- ATP [cytosol] [cytosol]: symbol species_113592; CHEBI:30616; Reactome R-ALL-113592. Derived from a Reactome SimpleEntity. This is a small compound
- PI(3,4,5)P3 [plasma membrane] [plasma membrane]: symbol species_179838; CHEBI:57836; Reactome R-ALL-179838. Derived from a Reactome SimpleEntity. This is a small compound
- p-5Y-EGFRvIII:p-Y349,Y350-SHC1:GRB2:SOS1 [plasma membrane] [plasma membrane]: symbol species_5637704; Reactome R-HSA-5637704; UniProt P00533 EGFR; UniProt Q07889 SOS1; UniProt Q16543 CDC37; UniProt P07900 HSP90AA1; UniProt P29353 SHC1; UniProt P62993 GRB2. Derived from a Reactome Complex. Here is Reactomes nested structure for this complex: (2xP00533, Q07889, 4xQ16543, 4xP07900, P29353, P62993). Reactome uses a nested structure for complexes, which cannot be fully represented in SBML Level 3 Version 1 core
- GTP [cytosol] [cytosol]: symbol species_29438; CHEBI:37565; Reactome R-ALL-29438. Derived from a Reactome SimpleEntity. This is a small compound
- Ligand-responsive p-6Y-EGFR mutants:CBL [plasma membrane] [plasma membrane]: symbol species_1225855; Reactome R-HSA-1225855; UniProt P22681 CBL; UniProt P00533 EGFR; UniProt Q16543 CDC37; UniProt P07900 HSP90AA1; UniProt P01133 EGF. Derived from a Reactome Complex. Here is Reactomes nested structure for this complex: (2xP22681, 100xP00533, 16xQ16543, 16xP07900, 4xP01133). Reactome uses a nested structure for complexes, which cannot be fully represented in SBML Level 3 Version 1 core
- Cetuximab [extracellular region] [extracellular region]: symbol species_1248673; Reactome R-ALL-1248673. Derived from a Reactome ProteinDrug. A drug
- Non-covalent EGFR tyrosine kinase inhibitors [cytosol] [cytosol]: symbol species_1216523; Reactome R-ALL-1216523. Derived from a Reactome DefinedSet. This is a list of alternative entities, any of which can perform the given function
- CBL [cytosol] [cytosol]: symbol species_112199; UniProt P22681 CBL; Reactome R-HSA-112199; Reactome R-MMU-112199; Reactome R-RNO-112199; Reactome R-CFA-112199; Reactome R-BTA-112199; Reactome R-SSC-112199; Reactome R-DRE-112199. Derived from a Reactome EntityWithAccessionedSequence. This is a protein
- EGFRvIII mutant:HSP90:CDC37 [plasma membrane] [plasma membrane]: symbol species_1248004; Reactome R-HSA-1248004; UniProt P00533 EGFR; UniProt Q16543 CDC37; UniProt P07900 HSP90AA1. Derived from a Reactome Complex. Here is Reactomes nested structure for this complex: (P00533, 2xQ16543, 2xP07900). Reactome uses a nested structure for complexes, which cannot be fully represented in SBML Level 3 Version 1 core
- SHC1 [cytosol] [cytosol]: symbol species_74680; UniProt P29353 SHC1; Reactome R-HSA-74680; Reactome R-MMU-74680; Reactome R-RNO-74680; Reactome R-CFA-74680; Reactome R-BTA-74680; Reactome R-SSC-74680; Reactome R-DRE-74680. Derived from a Reactome EntityWithAccessionedSequence. This is a protein
- p21 RAS:GDP [plasma membrane] [plasma membrane]: symbol species_109796; Reactome R-HSA-109796; UniProt P01111 NRAS; UniProt P01116 KRAS; UniProt P01112 HRAS; CHEBI:58189; Reactome R-MMU-109796; Reactome R-RNO-109796; Reactome R-CFA-109796. Derived from a Reactome Complex. Here is Reactomes nested structure for this complex: (P01111, P01116, P01112, P01116, 58189). Reactome uses a nested structure for complexes, which cannot be fully represented in SBML Level 3 Version 1 core
- Active dimers of ligand-responsive EGFR mutants [plasma membrane] [plasma membrane]: symbol species_1220582; Reactome R-HSA-1220582; UniProt P00533 EGFR; UniProt Q16543 CDC37; UniProt P07900 HSP90AA1; UniProt P01133 EGF. Derived from a Reactome DefinedSet. This is a list of alternative entities, any of which can perform the given function
- HSP90 [cytosol] [cytosol]: symbol species_1221657; Reactome R-HSA-1221657; UniProt P07900 HSP90AA1; Reactome R-MMU-1221657; Reactome R-RNO-1221657; Reactome R-CFA-1221657; Reactome R-BTA-1221657; Reactome R-SSC-1221657; Reactome R-DRE-1221657. Derived from a Reactome Complex. Here is Reactomes nested structure for this complex: (2xP07900). Reactome uses a nested structure for complexes, which cannot be fully represented in SBML Level 3 Version 1 core
- Ligand-responsive p-6Y-EGFR mutants:GRB2:GAB1:PI3K [plasma membrane] [plasma membrane]: symbol species_1226013; Reactome R-HSA-1226013; UniProt P42336 PIK3CA; UniProt P00533 EGFR; UniProt Q16543 CDC37; UniProt P07900 HSP90AA1; UniProt Q13480 GAB1; UniProt P62993 GRB2; UniProt P01133 EGF. Derived from a Reactome Complex. Here is Reactomes nested structure for this complex: (P42336, 100xP00533, 16xQ16543, 16xP07900, Q13480, P62993, 4xP01133, P27986). Reactome uses a nested structure for complexes, which cannot be fully represented in SBML Level 3 Version 1 core
- CDC37 [cytosol] [cytosol]: symbol species_1225828; Reactome R-HSA-1225828; UniProt Q16543 CDC37; Reactome R-MMU-1225828; Reactome R-RNO-1225828; Reactome R-CFA-1225828; Reactome R-BTA-1225828; Reactome R-SSC-1225828; Reactome R-DRE-1225828. Derived from a Reactome Complex. Here is Reactomes nested structure for this complex: (2xQ16543). Reactome uses a nested structure for complexes, which cannot be fully represented in SBML Level 3 Version 1 core
- EGF-like ligands:EGFR Dimer:Covalent EGFR TKIs [plasma membrane] [plasma membrane]: symbol species_1225979; Reactome R-HSA-1225979; UniProt P15514 AREG; UniProt P01135 TGFA; UniProt P01133 EGF; UniProt O14944 EREG; UniProt P00533 EGFR; UniProt Q99075 HBEGF; UniProt P35070 BTC. Derived from a Reactome Complex. Here is Reactomes nested structure for this complex: (5667, 5675, 2xP15514, 2xP01135, 2xP01133, 5686, 9176, 2xO14944, 2xP00533, 7644, 2xQ99075, 2xP35070, 2xQ6UW88). Reactome uses a nested structure for complexes, which cannot be fully represented in SBML Level 3 Version 1 core
- EGFRvIII mutant dimer [plasma membrane] [plasma membrane]: symbol species_1248010; Reactome R-HSA-1248010; UniProt P00533 EGFR; UniProt Q16543 CDC37; UniProt P07900 HSP90AA1. Derived from a Reactome Complex. Here is Reactomes nested structure for this complex: (2xP00533, 4xQ16543, 4xP07900). Reactome uses a nested structure for complexes, which cannot be fully represented in SBML Level 3 Version 1 core
- GRB2-1:SOS1 [cytosol] [cytosol]: symbol species_109797; Reactome R-HSA-109797; UniProt Q07889 SOS1; UniProt P62993 GRB2; Reactome R-MMU-109797; Reactome R-RNO-109797; Reactome R-CFA-109797; Reactome R-BTA-109797; Reactome R-SSC-109797. Derived from a Reactome Complex. Here is Reactomes nested structure for this complex: (Q07889, P62993). Reactome uses a nested structure for complexes, which cannot be fully represented in SBML Level 3 Version 1 core
- EGFR [plasma membrane] [plasma membrane]: symbol species_179837; UniProt P00533 EGFR; Reactome R-HSA-179837; Reactome R-MMU-179837; Reactome R-RNO-179837; Reactome R-CFA-179837; Reactome R-BTA-179837; Reactome R-SSC-179837; Reactome R-DRE-179837. Derived from a Reactome EntityWithAccessionedSequence. This is a protein
- Ligand responsive p-6Y-EGFR mutants:p-Y349,350-SHC1:GRB2:SOS1 [plasma membrane] [plasma membrane]: symbol species_1225856; Reactome R-HSA-1225856; UniProt P00533 EGFR; UniProt Q07889 SOS1; UniProt Q16543 CDC37; UniProt P07900 HSP90AA1; UniProt P01133 EGF; UniProt P29353 SHC1; UniProt P62993 GRB2. Derived from a Reactome Complex. Here is Reactomes nested structure for this complex: (100xP00533, Q07889, 16xQ16543, 16xP07900, 4xP01133, P29353, P62993). Reactome uses a nested structure for complexes, which cannot be fully represented in SBML Level 3 Version 1 core
- EGFRvIII [plasma membrane] [plasma membrane]: symbol species_1214162; UniProt P00533 EGFR; Reactome R-HSA-1214162. Derived from a Reactome EntityWithAccessionedSequence. This is a protein EGFR V30_R297delinsG mutant of EGFR, commonly known as EGFRvIII, is found in ~25% high-grade glioblastomas and can also be found in squamous cell carcinoma of the lung. EGFRvIII lacks the ligand biding domain and is constitutively active.
- p-5Y-EGFRvIII:GRB2:GAB1 [plasma membrane] [plasma membrane]: symbol species_5637694; Reactome R-HSA-5637694; UniProt P00533 EGFR; UniProt Q16543 CDC37; UniProt P07900 HSP90AA1; UniProt Q13480 GAB1; UniProt P62993 GRB2. Derived from a Reactome Complex. Here is Reactomes nested structure for this complex: (2xP00533, 4xQ16543, 4xP07900, Q13480, P62993). Reactome uses a nested structure for complexes, which cannot be fully represented in SBML Level 3 Version 1 core
- Ligand-responsive EGFR mutants [plasma membrane] [plasma membrane]: symbol species_1182966; Reactome R-HSA-1182966; UniProt P00533 EGFR. Derived from a Reactome DefinedSet. This is a list of alternative entities, any of which can perform the given function
- EGFR:Cetuximab [plasma membrane] [plasma membrane]: symbol species_1248675; Reactome R-HSA-1248675; UniProt P00533 EGFR. Derived from a Reactome Complex. Here is Reactomes nested structure for this complex: (P00533, 6882). Reactome uses a nested structure for complexes, which cannot be fully represented in SBML Level 3 Version 1 core
- p-5Y-EGFRvIII:p-Y771,Y783,Y1254-PLCG1 [plasma membrane] [plasma membrane]: symbol species_5637706; Reactome R-HSA-5637706; UniProt P00533 EGFR; UniProt P19174 PLCG1; UniProt Q16543 CDC37; UniProt P07900 HSP90AA1. Derived from a Reactome Complex. Here is Reactomes nested structure for this complex: (2xP00533, P19174, 4xQ16543, 4xP07900). Reactome uses a nested structure for complexes, which cannot be fully represented in SBML Level 3 Version 1 core

Reactions
1. Phosphorylation of CBL by ligand-responsive p-6Y-EGFR mutants: 2 ATP [cytosol] [cytosol] + Ligand-responsive p-6Y-EGFR mutants:CBL [plasma membrane] [plasma membrane] => 2 ADP [cytosol] [cytosol] + Ligand-responsive p-6Y-EGFR mutants:p-Y371-CBL [plasma membrane] [plasma membrane]
   catalyst: Ligand-responsive p-6Y-EGFR mutants:CBL [plasma membrane] [plasma membrane]
   Reactome R-HSA-1225960, GO:0004713, EC 2.7.10.2, DOID:162, PMID 16849543
   EGFR L858R mutant was shown to directly phosphorylate CBL on tyrosine residue Y371. Other EGFR cancer mutants with phosphorylation of tyrosine Y1069 (i.e. Y1045 in the mature protein) are assumed to bind and phosphorylate CBL in a manner similar to the wild-type EGFR.
2. Binding of GRB2:SOS1 complex to phosphorylated ligand-responsive EGFR mutants: GRB2-1:SOS1 [cytosol] [cytosol] + Ligand-responsive p-6Y-EGFR mutant dimers [plasma membrane] [plasma membrane] => Ligand-responsive p-6Y-EGFR mutants:GRB2:SOS1 [plasma membrane] [plasma membrane]
   Reactome R-HSA-1225950, DOID:162, PMID 15284455, PMID 16187797, PMID 17712310, PMID 17177598, PMID 15118073, PMID 15329413
   Direct binding of GRB2:SOS1 complex to phosphorylated homodimers of EGFR cancer mutants has not been tested. GRB2 binds to phosphorylated tyrosine residues Y1068 and Y1086 (corresponding to Y1092 and Y1110, respectively, when counting from the first amino acid of the EGFR precursor, prior to cleavage of the 24-amino acid signal peptide at the N-terminus). Phosphorylation of Y1068 (i.e. Y1092) has been directly demonstrated in the following EGFR cancer mutants: EGFR L858R mutant (Sordella et al. 2004, Lynch et al. 2004, Greulich et al. 2005, Yang et al. 2006, Choi et al. 2007); EGFR G719S mutant (Greulich et al. 2005, Choi et al. 2007); EGFR L747_P753insS mutant (Sordella et al. 2004, Lynch et al. 2004, Choi et al. 2007); EGFR L747_A750delinsP (Greulich et al. 2005); EGFR L747_S752del mutan
3. EGFRvIII cancer variant does not bind EGF ligand: EGF [extracellular region] [extracellular region] + EGFRvIII mutant:HSP90:CDC37 [plasma membrane] [plasma membrane] => (nothing)
   Reactome R-HSA-5638137, DOID:162, PMID 11087732
   EGFRvIII mutant lacks the ligand binding domain and is therefore unable to bind EGFR ligands (Fernandes et al. 2001).
4. Inactivation of over-expressed wild type EGFR by Cetuximab recombinant antibody: EGFR [plasma membrane] [plasma membrane] + Cetuximab [extracellular region] [extracellular region] => EGFR:Cetuximab [plasma membrane] [plasma membrane]
   Reactome R-HSA-1248677, DOID:5520, DOID:5672, DOID:162, PMID 15269313, PMID 15837620, PMID 16314626
   Cetuximab binds to the extracellular domain of EGFR and blocks ligand binding, leading to receptor inactivation, internalization and degradation. Cetuximab is approved for combination therapy and monotherapy of metastatic colorectal cancer and advanced squamous cell carcinoma of head and neck in patients whose tumors over-express wild-type EGFR protein, usually due to amplification of EGFR gene.
5. Binding of CBL to ligand-responsive p-6Y-EGFR mutants: 2 CBL [cytosol] [cytosol] + Ligand-responsive p-6Y-EGFR mutant dimers [plasma membrane] [plasma membrane] => Ligand-responsive p-6Y-EGFR mutants:CBL [plasma membrane] [plasma membrane]
   Reactome R-HSA-1225949, DOID:162, PMID 15284455, PMID 17699773, PMID 16849543, PMID 16969069, PMID 17372273, PMID 16187797
   CBL binds to phosphorylated tyrosine Y1069 (i.e. Y1045 in the mature protein) residue of EGFR cancer mutants. Phosphorylation of Y1045 (corresponding to Y1069 when counting from the first amino acid of the EGFR precursor, prior to cleavage of the 24-amino acid signal peptide at the N-terminus) has been directly demonstrated in the following EGFR cancer mutants: EGFR L858R mutant (Greulich et al. 2005, Choi et al. 2007); EGFR G719S mutant (Sordella et al. 2004, Greulich et al. 1005, Choi et al. 2007); EGFR L747_P753delinsS mutant (Sordella et al. 2004, Choi et al. 2007); EGFR L747_A750delinsP mutant (Greulich et al. 2005); EGFR L861Q mutant (Choi et al. 2007); EGFR A289V mutant (Lee et al. 2006); EGFR G598V mutant (Lee et al. 2006); EGFR R108K mutant (Lee et al. 2006); EGFR D770_N771insNPG
6. Covalent tyrosine kinase inhibitors bind and inactivate EGFR kinase domain mutant dimers resistant to non-covalent tyrosine kinase inhibitors: 2 Covalent EGFR tyrosine kinase inhibitors [cytosol] [cytosol] + Resistant ligand-responsive EGFR mutants [plasma membrane] [plasma membrane] => Resistant ligand-responsive EGFR mutants:Covalent EGFR TKIs [plasma membrane] [plasma membrane]
   Reactome R-HSA-1220611, DOID:162, PMID 20033049, PMID 20966921
   Covalent (irreversible) tyrosine kinase inhibitors (TKIs), pelitinib, WZ4002, HKI-272, canertinib and afatinib, form a covalent bond with the EGFR cysteine residue C397 and inhibit trans-autophosphorylation of mutants resistant to non-covalent TKIs. However, effective concentrations of covalent TKIs also inhibit wild type EGFR, resulting in severe side effects. Hence, covalent TKIs have not shown much promise as therapeutics.